# ITPR1
Organism: Homo sapiens
Protein name: Inositol 1,4,5-trisphosphate-gated calcium channel ITPR1

Ligands in cell-cell communication lists:
Adenosine triphosphate: listed by MEBOCOST, MetaLinksDB; metabolite receptor; metabolite activation
Calcium: listed by MEBOCOST; metabolite receptor
DSG2 (Desmoglein-2): listed by NicheNet v1; predicted
HMGB2 (High mobility group protein B2): listed by NicheNet v1; predicted
myo-Inositol 1,4,5-trisphosphate: listed by MEBOCOST; metabolite receptor